dTMP catabolism, rat
Organism: Rattus norvegicus
Type: Gene Ontology causal activity model
Gene products: Agxt2, Dpys

Activities:
1. dihydropyrimidinase activity, enabled by Dpys [PMID 8307005]
   input: 5,6-dihydrothymine [PMID 8307005]
   occurs in: cytosol [PMID 8307005]
   part of: dTMP catabolic process [PMID 8307005]
2. (R)-3-amino-2-methylpropionate:pyruvate transaminase activity, enabled by Agxt2 [PMID 2158891]
   occurs in: mitochondrion [PMID 2158891]